Ortholog: torulene dioxygenase
KEGG ortholog K17842
Symbol: carT, CAO-2
EC: 1.13.11.59

## Reactions catalysed
Torulene + Oxygen <=> 4'-Apo-beta,psi-caroten-4'-al + 3-Methyl-2-butenal (R09782)

## Pathways
Carotenoid biosynthesis (map00906)
Metabolic pathways (map01100)
Biosynthesis of secondary metabolites (map01110)

## Modules
Neurosporaxanthin biosynthesis, fungi, lycopene => neurosporaxanthin (M01042)

## Functional classification
Enzymes > 1. Oxidoreductases > 1.13  Acting on single donors with incorporation of molecular oxygen (oxygenases) > 1.13.11  With incorporation of two atoms of oxygen > 1.13.11.59  torulene dioxygenase

## References
Prado-Cabrero A et al. Identification and biochemical characterization of a novel carotenoid oxygenase: elucidation of the cleavage step in the Fusarium carotenoid pathway. Mol Microbiol 64:448-60 (2007) doi:10.1111/j.1365-2958.2007.05665.x
